SDCBP2
Type: protein
Organism: Homo sapiens
Identifier: Q9H190
Protein name: Syntenin-2

Curated causal relations that act on it:
TM4SF1 (Transmembrane 4 L6 family member 1) up-regulates the activity of SDCBP2 by relocalization.
  Evidence (PMID 33015133): TM4SF1 functions as a membrane adaptor connecting DDR1 to syntenin2.